GFRA3+RET
Organism: Homo sapiens
Identifier: complex of O60609_P07949

Regulation collected from pathway and interaction resources:
- ARTN (Artemin) acts on GFRA3+RET [CellChatDB, CellPhoneDB, ICELLNET; PMID 11544107, 16765900, 9883723]

Intercellular roles and location: adhesion, cell adhesion, cell surface, extracellular, intracellular, plasma membrane, plasma membrane transmembrane, receptor, transmembrane